Organism: Homo sapiens
Source: OmniPath curated transcription factor targets

Targets, with the resources that list them (6):
- CDH1 (cadherin 1): CollecTRI, TRRUST; PMID 22247069
- FAS (Fas cell surface death receptor): CollecTRI, ExTRI, NTNU.Curated, TRRUST; PMID 19710540
- SMYD1 (SET and MYND domain containing 1): CollecTRI, ExTRI, TRRUST; PMID 19162039
- VEGFA (vascular endothelial growth factor A): CollecTRI, ExTRI, TRRUST; PMID 14662017, 21302807
- VEGFB (vascular endothelial growth factor B): CollecTRI, TRRUST; PMID 14662017
- VIM (vimentin): CollecTRI, TRRUST; PMID 22247069

Transcription factor: HDGF (heparin binding growth factor)
